Organism: Brachybacterium faecium (strain ATCC 43885 / DSM 4810 / JCM 11609 / LMG 19847 / NBRC 14762 / NCIMB 9860 / 6-10)

Member: Pup--protein ligase, gene pafA (Bfae_16170), UniProt C7MCY7, EC 6.3.1.19
  ATP + [prokaryotic ubiquitin-like protein]-L-glutamate + [protein]-L-lysine = ADP + phosphate + N(6)-([prokaryotic ubiquitin-like protein]-gamma-L-glutamyl)-[protein]-L-lysine.
  Function: Catalyzes the covalent attachment of the prokaryotic ubiquitin-like protein modifier Pup to the proteasomal substrate proteins, thereby targeting them for proteasomal degradation. This tagging system is termed pupylation. The ligation reaction involves the side-chain carboxylate of the C-terminal glutamate of Pup and the side-chain amino group of a substrate lysine.
  Evidence for the pathway: by sequence model

Pathway: protein pupylation (protein modification) in Brachybacterium faecium (strain ATCC 43885 / DSM 4810 / JCM 11609 / LMG 19847 / NBRC 14762 / NCIMB 9860 / 6-10).
